Pathway figure: Diagram depicting the proposed metabolic responses of brown, white, and beige adipocytes under cold-acclimating conditions
Paper: Cold acclimation enhances UCP1 content, lipolysis, and triacylglycerol resynthesis, but not mitochondrial uncoupling and fat oxidation, in rat white adipocytes. Diane M. Sepa-Kishi, et al. Am J Physiol Cell Physiol. 2019 Mar 1;316(3):C365-C376. PMC6457102, Fig. 8
Possible Homo sapiens genes, matched automatically to the figure's text: BAAT, UCP1, SLC2A1, MAG, DNASE2

Caption: Diagram depicting the proposed metabolic responses of brown, white, and beige adipocytes under cold-acclimating conditions. β3-Adrenergic receptor (β3-AdR) stimulation markedly increases lipolysis in brown adipose tissue (BAT; A), white (B), and beige (C) adipocytes. Under cold-acclimating conditions, BAT adipocytes use fatty acids (FA) for thermogenesis (red arrows), whereas white and beige adipocytes export FA to thermogenic tissues. Uncoupling protein 1 (UCP1) content increases in beige adipocytes, although to a much lower level than in iBAT adipocytes. Thus UCP1-mediated mitochondrial uncoupling in beige adipocytes seems to have only a minor (small red arrow) thermogenic contribution in these cells under cold-acclimating conditions. Beige adipocytes enhance their capacity to re-esterify FA, which is supported by increased glycerol kinase (Gyk) and the expression of FA transporters (e.g., CD36). Enhanced TAG breakdown/resynthesis also facilitates the formation of multiple smaller lipid droplets (LD) and likely changes the appearance of beige adipocytes from unilocular to multilocular. Beige adipocytes use glucose and FA in the tricarboxylic (TCA) cycle for energy production and to provide intermediate molecules that are essential for FA reesterification and de novo lipid synthesis (DNL). DAG, diacylglycerol; MAG, monoacylglycerol; β-ox, β-oxidation; G6P, glucose-6-phospate; Gly, glycerol; Gly-P, glycerol phosphate; Glut, glucose transporter; Mito, mitochondria; OA, oxaloacetate; Pyr, pyruvate; WAT, white adipose tissue. ⇑Denotes increase and thick arrows indicate higher flow through the pathway.
